MNXR165404: flavanone,2-oxoglutarate:oxygen oxidoreductase (dehydrating)

Reaction: 2-oxoglutarate + a flavanone + O2 = CO2 + succinate + a flavone + H2O
Mass and charge balanced.
EC numbers: 1.14.11.22 (Transferred entry: 1.14.20.5); 1.14.20.5 (flavone synthase I)

The same reaction in each source database:
- Rhea 10448: a flavanone + 2-oxoglutarate + O2 = a flavone + succinate + CO2 + H2O
- ModelSEED rxn24554 (flavanone,2-oxoglutarate:oxygen oxidoreductase (dehydrating); RXN-8000.c; flavone synthase): O2 + 2-Oxoglutarate + FLAVANONES = H2O + CO2 + Succinate + Flavones
